Saccharomyces cerevisiae Assay System to Investigate Ligand/AdipoR1 Interactions That Lead to Cellular Signaling
A Saccharomyces cerevisiae Assay System to Investigate Ligand/AdipoR1 Interactions That Lead to Cellular Signaling. Mustapha Aouida, et al. PLoS One. 2013;8(6):e65454. PMC3676391, F1

(A) The components of the AdipoR1 signaling pathway of mammalian cells are shown in black font and their S. cerevisiae homologs, if known are shown in red font. In mammalian cells, adaptor protein containing pleckstrin homology domain, phosphotyrosine binding domain and leucine zipper motif 1 (APPL1) interacts directly with AdipoR1. Interaction of adiponectin (ADPN) with AdipoR1 stimulates AdipoR1-APPL1 interaction. This results in release of Ca2+ from the ER to the cytosol and also increases export of LKB1 kinase from the nucleus. Influx of extracellular Ca2+ to the cytosol is also stimulated by adiponectin, although the mechanism by which this occurs remains to be clarified. Increase in cytosolic Ca2+ concentration activates Ca2+/calmodulin-dependent protein kinase kinase (CaMKK) which in turn activates AMP activated protein kinase (AMPK) by phosphorylating its α subunit. However, phosphorylation of AMPK α subunit by the cytosol-localized kinase LKB1 is the major pathway for activation of AMPK. Adiponectin-AdipoR1 interaction also increases cellular ceramidase activity which in turn leads to phosphorylation of AMPKα subunit. The details of this pathway are not clear yet. Activation of AMPK is required for many of the anti-diabetic and anti-atherosclerotic effects of adiponectin. In vascular endothelial cells, interaction of AdipoR1 with adiponectin activates protein kinase A (PKA) which has the effect of lowering accumulation of reactive oxygen species (ROS) and thereby reducing inflammation. (B) Subunit structure of S. cerevisiae AMPK (ScAMPK). Like mammalian AMPK, ScAMPK is a trimer composed of an α, β, and γ subunit. The genes encoding the β subunit isoforms as well as the sole α and γ subunits are indicated. (C) Components of the IZH2-mediated signaling pathways in S. cerevisiae are shown in red font. Interaction of IZH2 (homolog of AdipoRs) with osmotin (OSM) activates PKA via a RAS2-cAMP pathway. Overexpression of IZH2, overexpression of AdipoR1, treatment of S. cerevisiae cells expressing AdipoR1 with adiponectin and treatment of S. cerevisiae cells expressing various levels of IZH2 with thaumatin (THN, a homolog of osmotin) has been shown to activate PKA by increasing cellular ceramidase activity. Activation of PKA leads to decreased transcription from a stress responsive promoter element (STRE) and increased cellular ROS content. Activated PKA promotes export of ScAMPK from the nucleus which leads to decreased transcription from the ferroxidase (FET3) promoter. Activated PKA also represses FET3 transcription via the stress-responsive transcription factors MSN2/4. Mutational analyses show that genes encoding the APPL1-lke protein Sip3, the LKB1-like protein Sak1, the ScAMPK β subunit Sip1 and the ScAMPK γ subunit Snf4 are components of the pathway leading from IZH2 (or AdipoR1) to FET3 repression in S. cerevisiae.

Candidate Homo sapiens genes, from OCR of the figure and alias matching: ADIPOR1, OSM, APPL1
